Enzyme: PIAS4 (protein inhibitor of activated STAT 4)
Species: Homo sapiens
Database: iPTMnet

Substrates (phosphorylation sites) (1):
- RPA2 (replication protein A2): S4 (SIGNOR); S8 (SIGNOR); PMID 20016603
